Automatic matches of the figure's words to Homo sapiens gene names (unchecked): SRC, FGR, FYN, YES1, EPHB2, MAPK1, MAPK3, AKT1, AKT2, AKT3, RAC1, RAC2, RAC3, RHOG, CUX1, HCLS1, TCF3, TNFRSF1B, KHSRP, PSIP1, SIGLEC7, PTPN13, NCK2

Caption: A response is triggered in both the ephrin-expressing cell (a) and the EPH-bearing one (b). Following EPH–ephrin interaction, an action is triggered in both cells through complex molecular mechanisms, as EPHs/ephrins interact with various molecular cascades to further convey the message into the cytoplasm. Forward signaling includes interaction of EPHs with the Src family kinases, resulting in the regulation of synapses formation, with Rho GTPases leading to junction stabilization as well as interaction with Ephexins and the ERK/MAPK pathway leading to cell proliferation. Moreover, EPHs interact with FAK and the JAK/STAT pathway, resulting in modulation of cell adhesion. Mechanisms implicated in reverse signaling include, among others, interaction between ephrins and Src, Erk, Rac, AΚΤ, paxillin, and p75, leading to integrin-dependent cell adhesion as well as with Src, Grb4, PTP-BL, and PDZ-RGS3, regulating various actions such as cell adhesion, migration, and proliferation. PI3K: Phosphoinositide 3-kinase, JAK: Janus kinase, MAP: mitogen-activated protein, RGS3: regulator of G-protein signaling 3, FAK: focal adhesion kinase, STAT: signal transducer and activator of transcription. Created with BioRender.com, accessed on 20 February 2022.
Paper: The EPH/Ephrin System in Colorectal Cancer. Stavros P. Papadakos, et al. Int J Mol Sci. 2022 Mar;23(5):2761. PMC8910949, F2a
Pathway figure: EPH/Ephrin System in Colorectal Cancer
